an inositol-1-phosphoceramide + GDP-alpha-D-mannose = an alpha-mannosylinositol-1-phosphoceramide + GDP + H(+)
Rhea reaction RHEA:66308

Left side:
- an inositol-1-phosphoceramide [inositol phosphoceramide(1−)]: CHEBI:64916; formula C10H17NO11PR2, charge -1; SMILES *C(=O)N[C@@H](COP(=O)([O-])O[C@@H]1[C@H](O)[C@H](O)[C@@H](O)[C@H](O)[C@H]1O)[C@@H](*)O
- GDP-alpha-D-mannose [GDP-α-D-mannose(2−)]: CHEBI:57527; formula C16H23N5O16P2, charge -2; SMILES Nc1nc2c(ncn2[C@@H]2O[C@H](COP(=O)([O-])OP(=O)([O-])O[C@H]3O[C@H](CO)[C@@H](O)[C@H](O)[C@@H]3O)[C@@H](O)[C@H]2O)c(=O)[nH]1
Right side:
- an alpha-mannosylinositol-1-phosphoceramide [Man-α-1→6-Ins-1-P-Cer(1−)]: CHEBI:166921; formula C16H27NO16PR2, charge -1; SMILES [1*]C(=O)N[C@@H](COP(=O)([O-])O[C@@H]1[C@H](O)[C@H](O)[C@@H](O)[C@H](O)[C@H]1O[C@H]1O[C@H](CO)[C@@H](O)[C@H](O)[C@@H]1O)[C@@H]([2*])O
- GDP [GDP(3−)]: CHEBI:58189; formula C10H12N5O11P2, charge -3; SMILES Nc1nc2c(ncn2[C@@H]2O[C@H](COP(=O)([O-])OP(=O)([O-])[O-])[C@@H](O)[C@H]2O)c(=O)[nH]1
- H(+) [hydron]: CHEBI:15378; formula H, charge 1; SMILES [H+]
Reaction SMILES (left to right): *C(=O)N[C@@H](COP(=O)([O-])O[C@@H]1[C@H](O)[C@H](O)[C@@H](O)[C@H](O)[C@H]1O)[C@@H](*)O.NC1=NC2=C(N=CN2[C@@H]2O[C@H](COP(=O)([O-])OP(=O)([O-])O[C@H]3O[C@H](CO)[C@@H](O)[C@H](O)[C@@H]3O)[C@@H](O)[C@H]2O)C(=O)N1>>[1*]C(=O)N[C@@H](COP(=O)([O-])O[C@@H]1[C@H](O)[C@H](O)[C@@H](O)[C@H](O)[C@H]1O[C@H]1O[C@H](CO)[C@@H](O)[C@H](O)[C@@H]1O)[C@@H]([2*])O.NC1=NC2=C(N=CN2[C@@H]2O[C@H](COP(=O)([O-])OP(=O)([O-])[O-])[C@@H](O)[C@H]2O)C(=O)N1.[H+]
Status: approved, chemically balanced.
Specific form of: an inositol-1-phosphoceramide + GDP-alpha-D-mannose = a mannosylinositol-1-phospho-N-acyl-sphingoid base + GDP + H(+) (RHEA:55952)
General form of 1 reaction(s):
- an inositol-1-phosphodihydroceramide + GDP-alpha-D-mannose = an alpha-D-mannosylinositol-1-phosphodihydroceramide + GDP + H(+) (RHEA:66300)

Literature: PMID:12954640
